Catharanthine (cpd06003) in ModelSEED biochemistry

formula C21H24N2O2, charge 0, mass 337.0; SMILES CCC1=C[C@@H]2CN3CCc4c([nH]c5ccccc45)[C@@](C(=O)OC)(C2)[C@@H]13; InChIKey CMKFQVZJOWHHDV-NQZBTDCJSA-N

Synonyms: (2alpha,18beta)-18-(methoxycarbonyl)-3,4-didehydroibogamin-6-ium

KEGG C09107; MetaCyc CPD-7859; ChEBI 142675

Formed in:
- Stemmadenine <=> H2O + Catharanthine (rxn04085)
- dihydroprecondylocarpine acetate <=> Acetate + 2 H+ + Catharanthine (rxn54501)
- dehydrosecodine <=> H+ + Catharanthine (rxn60165)
Consumed in:
- H+ + Vindoline + Catharanthine <=> 3',4'-Anhydrovinblastine (rxn04089)
- H+ + Vindoline + Catharanthine <=> alpha-3',4'-anhydrovinblastine (rxn24682)
- Catharanthine => Strictosidine aglycone (rxn41145)
- H2O2 + 2 H+ + Vindoline + Catharanthine => 2 H2O + alpha-3',4'-anhydrovinblastine radical (rxn58450)